Pathway figure: Rapid multiplex cell-free assay on biochip to evaluate functional aspects of double-strand break repair
Paper: A rapid multiplex cell-free assay on biochip to evaluate functional aspects of double-strand break repair. Xavier Tatin, et al. Sci Rep. 2022;12:20054. PMC9681732, F7

Caption: Working hypotheses for the observation of DSB repair processes. A HR, resection-free hypothesis. Limited cleavage of the SC-plasmid would allow the formation of single-stranded gaps triggering the recruitment of RAD51 and initiate a pairing with the Cy3-Lin-plasmid. B HR, resection-based hypothesis. The AflIII restriction site can be bound by the MRN complex, allowing the initiation of 5’ end resection based on the activity of BLM-DNA2 and EXO1. Strand invasion into the SC-plasmid would then be initiated following RAD51 binding on ssDNA tails, in cooperation with HR proteins BRCA1-2 and PALB2, thereby forming a recombination complex with both plasmids. The completion of HR requires DNA synthesis through several processes. C Ligation model of the Lin-plasmid for the observation of NHEJ-like processes. The cohesive ends present in the Lin-plasmid immobilized on the biochip and in the Cy3-Lin-plasmid are an ideal substrate for KU and DNA-PKcs proteins. This process initiates the NHEJ pathway. D Model of SSA-like process after SC-plasmid resection. The extensive resections occurred in the immobilized SC-plasmid after incubation with cell lysates and the presence of extensive homologies between the SC-plasmid and the Cy3-Lin-plasmid, could represent a substrate for ERCC1 and XPF which initiate the SSA pathway. Note that SDSA, which is not shown here, may be an important contributor to the DNA synthesis measured on the SC plasmid. E Model of alt-EJ-like process based on microhomologies. Uncovered microhomologies between the Lin-plasmid immobilized on the biochip and the Cy3-Lin-plasmid can be recognized and filled with labelled dNTPs by polθ that is involved in the alt-EJ pathway.
